One subsystem of Curated model of A. baumannii AB0057 (BioModels MODEL2406250011), a genome-scale metabolic model of Acinetobacter baumannii AB0057: 14 reactions and 12 genes.

1. Erythrose 4-phosphate dehydrogenase, EC 1.2.1.72
   D-Erythrose 4-phosphate + H2O + NAD+ ⇌ 4-Phospho-D-erythronate + 2 H+ + NADH  (cytoplasm)
   Genes: 480119.5.peg.1279

2. Erythronate 4-phosphate (4per) dehydrogenase, EC 1.1.1.290
   4-Phospho-D-erythronate + NAD+ ⇌ H+ + NADH + 2-Oxo-3-hydroxy-4-phosphobutanoate  (cytoplasm)
   Genes: 480119.5.peg.2942 or 480119.5.peg.3466

3. O-Phospho-4-hydroxy-L-threonine:2-oxoglutarate aminotransferase, EC 2.6.1.52
   L-glutamate(1-) + 2-Oxo-3-hydroxy-4-phosphobutanoate ⇌ 2-Oxoglutarate + O-Phospho-4-hydroxy-L-threonine  (cytoplasm)
   Genes: 480119.5.peg.3315

4. 4-Hydroxy-L-threonine synthase, EC 4.2.3.1, 4.2.3.-
   H2O + O-Phospho-4-hydroxy-L-threonine → 4-Hydroxy-L-threonine + phosphate  (cytoplasm)
   Genes: g.1744.peg.2829

5. Pyridoxine 5'-phosphate synthase, EC 2.6.99.2
   1-deoxy-D-xylulose 5-phosphate + NAD+ + O-Phospho-4-hydroxy-L-threonine → CO2 + 2 H2O + H+ + NADH + Pyridoxine 5-phosphate + phosphate  (cytoplasm)
   Genes: 480119.5.peg.2853

6. Pyridoxine 5-Phosphate Oxidase, EC 1.4.3.5
   O2 + Pyridoxine 5-phosphate → Hydrogen peroxide + Pyridoxal 5-phosphate  (cytoplasm)
   Genes: g.1744.peg.2097

7. Pyridoxine 5'-phosphate oxidase (anaerboic, EC 1.4.3.5
   NAD+ + Pyridoxine 5-phosphate → H+ + NADH + Pyridoxal 5-phosphate  (cytoplasm)
   Genes: 480119.5.peg.3622

8. NAD-dependent threonine 4-phosphate dehydrogenase, EC 1.1.1.262
   NAD+ + O-Phospho-4-hydroxy-L-threonine ⇌ 2-Amino-3-oxo-4-phosphonooxybutyrate + H+ + NADH  (cytoplasm)
   Genes: g.1744.peg.2296 or g.1744.peg.2296

9. 4-hydroxythreonine-4-phosphate dehydrogenase, EC 1.1.1.262
   2-Amino-3-oxo-4-phosphonooxybutyrate + H+ → 3-Amino-2-oxopropyl phosphate + CO2  (cytoplasm)
   Genes: g.1744.peg.2296

10. pyridoxine 5-phosphate synthase, EC 2.6.99.2
   3-Amino-2-oxopropyl phosphate + 1-deoxy-D-xylulose 5-phosphate → 2 H2O + H+ + Pyridoxine 5-phosphate + phosphate  (cytoplasm)
   Genes: g.1744.peg.2382

11. Pyridoxamine kinase, EC 2.7.1.35
   ATP + Pyridoxamine → ADP + H+ + Pyridoxamine 5-phosphate  (cytoplasm)
   Genes: g.1744.peg.2433 or g.1744.peg.2269

12. Pyridoxamine 5-Phosphate Oxidase, EC 1.4.3.5
   H2O + O2 + Pyridoxamine 5-phosphate → Hydrogen peroxide + Ammonium + Pyridoxal 5-phosphate  (cytoplasm)
   Genes: 480119.5.peg.3622

13. Pyridoxal kinase, EC 2.7.1.35
   ATP + Pyridoxal → ADP + H+ + Pyridoxal 5-phosphate  (cytoplasm)
   Genes: g.1744.peg.2433 or g.1744.peg.2269

14. Pyridoxine kinase, EC 2.7.1.35
   ATP + Pyridoxine → ADP + H+ + Pyridoxine 5-phosphate  (cytoplasm)
   Genes: g.1744.peg.2269 or g.1744.peg.2433

Subsystem: Vitamin B6 metabolism